2'-deoxyguanosine 5'-monophosphate(2-) (Homo sapiens): relations recorded in HumanCyc
The pairs below are inferred automatically from reactions and complexes. Any citations are for those, not for the pair itself.

2'-deoxyguanosine 5'-monophosphate(2-) is produced from dGTP(4-).